Polysaccharides modulate bile acids (BAs) metabolism through microbiota in the intestines
Polysaccharides: The Potential Prebiotics for Metabolic Associated Fatty Liver Disease (MAFLD). Qin Guo, et al. Nutrients. 2023 Sep;15(17). PMC10489936, F3

Polysaccharides modulate bile acids (BAs) metabolism through microbiota in the intestines. Polysaccharides promote the conversion of primary BAs to secondary BAs by the structural transformation effect of microbiota, which leads to a decrease in the binding of primary BAs to the FXR, following a lessened production of FGF15/19 in the gut. Correspondingly, the activation of the TGR5 by secondary BAs is enhanced, stimulating the production of GLP-1 by intestinal L cells, strengthening the activation of RXR in intestinal epithelial cells, thereby blocking the NF-κB-TJs inflammatory-related signaling pathway and enhancing intestinal barrier function, This also results in a downregulation of specific transporter such as ASBT, reducing the influx of conjugated bile acids into the bloodstream and promoting their excretion from the gut. Abbreviations: BAs, bile acids; FXR, farnesoid X receptor; RXR, retinoid X receptor; TGR5, Takeda G protein-coupled receptor 5; NF-κB, nuclear factor kappa-B; FGF15/19, fibroblast growth factor 15/19; GLP-1, glucagon-like peptide 1; ASBT, apical sodium-dependent bile acids transporter; OSTα/β, organic solute transporter alpha-beta; TJs, tight junctions. ↓, down-regulation after administration of polysaccharides; ↑, up-regulation after administration of polysaccharides

Automatic matches of the figure's words to Homo sapiens gene names (unchecked): GPBAR1, NR1H4, BAS, GCG, GLP1R, ZGLP1, SLC10A2, RXRA, RXRB, RXRG, NFKB1, SLC51A, SLC51B, FGF19
